A KEGG ortholog group

Reactions catalysed
- 3',5'-Cyclic AMP + H2O <=> AMP (R00191)

Pathways
- Purine metabolism (map00230)
- Metabolic pathways (map01100)
- Biofilm formation - Pseudomonas aeruginosa (map02025)

Functional classification
- Enzymes > 3. Hydrolases > 3.1  Acting on ester bonds > 3.1.4  Phosphoric-diester hydrolases > 3.1.4.53  this ortholog

Name of this ortholog: 3',5'-cyclic-AMP phosphodiesterase
KEGG ortholog K03651
Symbol: cpdA
EC: 3.1.4.53

Genes in model organisms
- Escherichia coli K-12 MG1655: cpdA
- Mycobacterium tuberculosis H37Rv: Rv0805
- Pseudomonas aeruginosa PAO1: cpdA

Cross-references
- COG: COG1409
- GO: 0004115

References
- Imamura R et al. Identification of the cpdA gene encoding cyclic 3',5'-adenosine monophosphate phosphodiesterase in Escherichia coli. J Biol Chem 271:25423-9 (1996) PMID:8810311
